EC 2.5.1.126: norspermine synthase (BRENDA)
BRENDA pathways: polyamine pathway
MetaCyc pathways: long-chain polyamine biosynthesis

Protein in Pyrobaculum aerophilum: speE (Q8ZXM4) [Knott 2009]
Natural substrates and products in Pyrobaculum aerophilum: 2 S-adenosyl 3-(methylthio)propylamine + caldopentamine -> S-methyl-5'-thioadenosine + caldoheptamine (the long-chain polyamines stabilize double-stranded DNA at high temperatures) [Knott 2009]; S-adenosyl 3-(methylthio)propylamine + caldopentamine -> S-methyl-5'-thioadenosine + caldohexamine (the long-chain polyamines stabilize double-stranded DNA at high temperatures) [Knott 2009]; S-adenosyl 3-(methylthio)propylamine + norspermidine -> S-methyl-5'-thioadenosine + norspermine (the long-chain polyamines stabilize double-stranded DNA at high temperatures) [Knott 2009]; S-adenosyl 3-(methylthio)propylamine + norspermine -> S-methyl-5'-thioadenosine + caldopentamine (the long-chain polyamines stabilize double-stranded DNA at high temperatures) [Knott 2009]; S-adenosyl 3-(methylthio)propylamine + propane-1,3-diamine -> S-methyl-5'-thioadenosine + norspermidine (the long-chain polyamines stabilize double-stranded DNA at high temperatures) [Knott 2009]; S-adenosyl 3-(methylthio)propylamine + spermidine -> S-methyl-5'-thioadenosine + thermospermine + H+ (spermidine is not the most preferred substrate for any enzyme. Nevertheless, in vivo the enzyme can be responsible for the synthesis of thermospermine, if spermidine is present in a high concentration in competition to other accepted polyamines) [Knott 2009]
Substrates and products in Pyrobaculum aerophilum: 2 S-adenosyl 3-(methylthio)propylamine + caldopentamine -> S-methyl-5'-thioadenosine + caldoheptamine [Knott 2009]; S-adenosyl 3-(methylthio)propylamine + caldopentamine -> S-methyl-5'-thioadenosine + caldohexamine [Knott 2009]; S-adenosyl 3-(methylthio)propylamine + norspermidine -> S-methyl-5'-thioadenosine + norspermine [Knott 2009]; S-adenosyl 3-(methylthio)propylamine + norspermine -> S-methyl-5'-thioadenosine + caldopentamine (at 4% of the specific activity compared to norspermidine) [Knott 2009]; S-adenosyl 3-(methylthio)propylamine + propane-1,3-diamine -> S-methyl-5'-thioadenosine + norspermidine (at 64% of the specific activity compared to norspermidine) [Knott 2009]; S-adenosyl 3-(methylthio)propylamine + spermidine -> S-methyl-5'-thioadenosine + thermospermine + H+ (at 37% of the specific activity compared to norspermidine) [Knott 2009]
Specific activity in Pyrobaculum aerophilum: 0.005 µmol/min/mg (pH 7.5, 95°C, substrate: norspermine) [Knott 2009]; 0.052 µmol/min/mg (pH 7.5, 95°C, substrate: spermidine) [Knott 2009]; 0.09 µmol/min/mg (pH 7.5, 95°C, substrate: propane-1,3-diamine) [Knott 2009]; 0.14 µmol/min/mg (pH 7.5, 95°C, substrate: norspermidine) [Knott 2009]
Subunits in Pyrobaculum aerophilum: x * 37000, SDS-PAGE [Knott 2009]; x * 32800, calculation from sequence [Knott 2009]
Molecular weight in Pyrobaculum aerophilum: 32800 Da (x * 32800, calculation from sequence) [Knott 2009]; 37000 Da (x * 37000, SDS-PAGE) [Knott 2009]
pH optimum in Pyrobaculum aerophilum: 7.5 (assay at) [Knott 2009]
Temperature optimum in Pyrobaculum aerophilum: 95 °C (assay at) [Knott 2009]
Cloning in Pyrobaculum aerophilum: expression in Escherichia coli with an N-terminal 6His sequence [Knott 2009]
Names used in Pyrobaculum aerophilum: long-chain polyamine synthase (ambiguous) [Knott 2009]; PaSpeE [Knott 2009]

Protein in Pyrobaculum aerophilum DSM 7523: speE (Q8ZXM4) [Knott 2009]
Natural substrates and products in Pyrobaculum aerophilum DSM 7523: 2 S-adenosyl 3-(methylthio)propylamine + caldopentamine -> S-methyl-5'-thioadenosine + caldoheptamine (the long-chain polyamines stabilize double-stranded DNA at high temperatures) [Knott 2009]; S-adenosyl 3-(methylthio)propylamine + caldopentamine -> S-methyl-5'-thioadenosine + caldohexamine (the long-chain polyamines stabilize double-stranded DNA at high temperatures) [Knott 2009]
Substrates and products in Pyrobaculum aerophilum DSM 7523: 2 S-adenosyl 3-(methylthio)propylamine + caldopentamine -> S-methyl-5'-thioadenosine + caldoheptamine [Knott 2009]; S-adenosyl 3-(methylthio)propylamine + caldopentamine -> S-methyl-5'-thioadenosine + caldohexamine [Knott 2009]; S-adenosyl 3-(methylthio)propylamine + norspermidine -> S-methyl-5'-thioadenosine + norspermine [Knott 2009]

References:
[Knott 2009] Knott, J.M. Biosynthesis of long-chain polyamines by crenarchaeal polyamine synthases from Hyperthermus butylicus and Pyrobaculum aerophilum (2009), FEBS Lett., 583, 3519-3524.